MNXR110853: pyridoxine:(acceptor) 5-oxidoreductase

Reaction: Reduced acceptor (MNXM1102419) + isopyridoxal (MNXM3037) = pyridoxine (MNXM419) + Acceptor (MNXM8975)
Not balanced or not checked.
Compounds:
- Reduced acceptor (MNXM1102419; keggC:C00030)
- isopyridoxal (MNXM3037; chebi:17889), C8H9NO3, charge 0, SMILES CC1=C(O)C(CO)=C(C=O)C=N1
- pyridoxine (MNXM419; chebi:16709), C8H11NO3, charge 0, SMILES CC1=NC=C(CO)C(CO)=C1O
- Acceptor (MNXM8975; keggC:C00028)
EC numbers: 1.1.99.9 (pyridoxine 5-dehydrogenase)

The same reaction in each source database:
- KEGG R07154 (pyridoxine:(acceptor) 5-oxidoreductase): Pyridoxine + Acceptor <=> Isopyridoxal + Reduced acceptor
